Octanoyl-CoA (cpd01335) in ModelSEED biochemistry

formula C29H46N7O17P3S, charge -4, mass 890.0; SMILES CCCCCCCC(=O)SCCNC(=O)CCNC(=O)[C@H](O)C(C)(C)COP(=O)([O-])OP(=O)([O-])OC[C@H]1O[C@@H](n2cnc3c(N)ncnc32)[C@H](O)[C@@H]1OP(=O)([O-])[O-]; InChIKey KQMZYOXOBSXMII-CECATXLMSA-J

Synonyms: 3'-phosphonatoadenosine 5'-(3-{(3R)-3-hydroxy-2,2-dimethyl-4-[(3-{[2-(octanoylsulfanyl)ethyl]amino}-3-oxopropyl)amino]-4-oxobutyl} diphosphate); OctCoA; Octanoyl-CoA (n-C8:0CoA); capryloyl-CoA; capryloyl-CoA tetraanion; capryloyl-CoA(4-); capryloyl-coenzyme A(4-); octanoyl-CoA tetraanion

KEGG C01944; MetaCyc CPD-196; ChEBI 57386; BiGG occoa

Formed in:
- NADPH + H+ + (2E)-Octenoyl-CoA => NADP + Octanoyl-CoA (rxn02678, EC 1.3.1.38, 1.3.1.8)
- FADH2 + (2E)-Octenoyl-CoA => FAD + Octanoyl-CoA (rxn02679, EC 1.3.3.6, 1.3.99.-)
- ATP [inside] + CoA [inside] + H+ [inside] + octanoate [outside] <=> PPi [inside] + AMP [inside] + H+ [outside] + Octanoyl-CoA [inside] (rxn08457, EC 6.2.1.3)
- 6 NADPH + Acetyl-CoA + 9 H+ + 3 Malonyl-CoA => 3 H2O + 6 NADP + 3 CoA + 3 CO2 + Octanoyl-CoA (rxn09421)
- ATP + CoA + octanoate <=> PPi + AMP + Octanoyl-CoA (rxn09444, EC 6.2.1.3)
- NADH + H+ + (2E)-Octenoyl-CoA => NAD + Octanoyl-CoA (rxn10011)
- CoA + 3-keto-decanoyl-CoA <=> Acetyl-CoA + Octanoyl-CoA (rxn13054)
- H2O [inside] + ATP [inside] + Octanoyl-CoA [inside] => ADP [inside] + Phosphate [inside] + H+ [outside] + Octanoyl-CoA [outside] (rxn27595, EC 3.6.3.47)
- Octanoyl-CoA [inside] <=> Octanoyl-CoA [outside] (rxn31604)
- CoA + Octanoyl-ACP <=> Octanoyl-CoA + ACP (rxn47880)
- ATP [inside] + CoA [inside] + H+ [outside] + octanoate [outside] <=> PPi [inside] + AMP [inside] + H+ [inside] + Octanoyl-CoA [inside] (rxn53209)
Consumed in:
- Acetyl-CoA + Octanoyl-CoA <=> CoA + 3-Oxodecanoyl-CoA (rxn02680, EC 2.3.1.16)
- Carnitine + Octanoyl-CoA <=> CoA + L-Octanoylcarnitine (rxn02681, EC 2.3.1.137)
- H2O + Octanoyl-CoA => CoA + H+ + octanoate (rxn08447)
- 2 NADPH + 3 H+ + Malonyl-CoA + Octanoyl-CoA => H2O + 2 NADP + CoA + CO2 + Decanoyl-CoA (rxn09441)
- 3 H2O + 3 NAD + 3 O2 + 3 CoA + Octanoyl-CoA => 3 NADH + 4 Acetyl-CoA + 3 H2O2 + 3 H+ (rxn09462)
- ATP + 2 NADP + 3.5 O2 + 2 L-Lysine + L-Serine + SALC + (R)-3-Hydroxybutanoate + Octanoyl-CoA <=> 5 H2O + 2 NADPH + ADP + Phosphate + CoA + CO2 + 2 H+ + carboxymycobactin T (R=8 carbon, final carbon is carboxyl group) (rxn10710)
- O2 + 2 H+ + Octanoyl-CoA <=> H2O2 + trans-delta2-octaenoyl-CoA (rxn13067)
- ATP + 2 NADP + 3 O2 + 2 L-Lysine + L-Serine + SALC + (R)-3-Hydroxybutanoate + Octanoyl-CoA <=> 5 H2O + 2 NADPH + ADP + Phosphate + CoA + CO2 + 4 H+ + carboxymycobactin-T--R8-carbon--final-carbon-is-carboxyl-group (rxn13487)
- O2 + Octanoyl-CoA => H2O2 + (2E)-Octenoyl-CoA (rxn19050, EC 1.3.3.6)
- H2O + Octanoyl-CoA + Isopenicillin N <=> CoA + H+ + L-2-Aminoadipate + Penicillin K (rxn25166, EC 2.3.1.164)
- Octanoyl-CoA + Malonyl-acyl-carrierprotein- <=> CoA + CO2 + 3-oxodecanoyl-acp (rxn40059, EC 2.3.1.207)
- Octanoyl-CoA + 2-oxoglutarate-dehydrogenase-E2-lipoyl-c <=> CoA + H+ + a-2-oxoglutarate-dehydrogenase-E2-protei (rxn40983)
- Octanoyl-CoA + L-Cysteine-Desulfurases <=> CoA + Octanoylated-PqsC (rxn41059)
- Octanoyl-CoA + ETF-Oxidized <=> (2E)-Octenoyl-CoA + ETF-Reduced (rxn43820)
- Carnitine + Octanoyl-CoA => CoA (rxn45202)
- H+ + Octanoyl-CoA + (2-aminobenzoyl)acetate => H2O + CoA + CO2 + 2-heptyl-4(1H)-quinolone (rxn46268, EC 2.3.1.230)
- H2O + 2 Octanoyl-CoA <=> 2 CoA + H+ + (2R)-2-hexyl-3-oxodecanoate (rxn47535)
- H+ + Octanoyl-CoA + 2-(hydroxylamino)benzoylacetate => H2O + CoA + CO2 + 2-Heptyl-4-hydroxyquinoline-N-oxide (rxn47583)
- Octanoyl-CoA + alpha-D-glucopyranosyl-(1->6)-2-O-(alpha-D-glucopyranosyl)-D-glycerate <=> CoA + 6-O-octanoyl-alpha-D-glucopyranosyl-(1->6)-2-O-(alpha-D-glucopyranosyl)-D-glycerate (rxn47971, EC 2.3.1.273)
- Octanoyl-CoA + pyruvate-dehydrogenase-E2-lipoyl-carrier <=> CoA + H+ + a-pyruvate-dehydrogenase-E2-protein-Nsup (rxn48124)
- Octanoyl-CoA + 1-Alkenylglycerophosphoethanolamine <=> CoA + 1-O-(1Z)-alkenyl-2-octanoyl-sn-glycero-3-phosphoethanolamine (rxn50720)
- Octanoyl-CoA + a 1-acyl-sn-glycero-3-phosphoethanolamine <=> CoA + 1-acyl-2-octanoyl-sn-glycero-3-phosphoethanolamine (rxn50723)
- Octanoyl-CoA + 1-Palmitoylglycerophosphocholine <=> CoA + 1-hexadecanoyl-2-octanoyl-sn-glycero-3-phosphocholine (rxn50734)
- Octanoyl-CoA + 2-mono-C18:1 <=> CoA + 1-octanoyl-2-(9Z)-octadecenoyl-sn-glycerol (rxn50750)
- Octanoyl-CoA + 1'-[1,2-diacyl-sn-glycero-3-phospho],3'-[1-acyl-sn-glycero-3-phospho]-glycerol <=> CoA + 1'-[1,2-diacyl-sn-glycero-3-phospho],3'-[1-acyl,2-octanoyl-sn-glycero-3-phospho]-glycerol (rxn50840)
- Octanoyl-CoA + 1',3'-bis-[1-acyl-sn-glycero-3-phospho]-glycerol <=> CoA + 1'-[1-acyl-2-octanoyl-sn-glycero-3-phospho],3'-[1-acyl,2-hydroxy-sn-glycero-3-phospho]-glycerol (rxn50841)
- Octanoyl-CoA + 1-O-hexadecyl-2-acetyl-sn-glycerol <=> CoA + 1-O-hexadecyl-2-acetyl-3-octanoyl-sn-glycerol (rxn51303)
- 2 H+ + 2 Malonyl-CoA + Octanoyl-CoA <=> 3 CoA + 2 CO2 + 4-hydroxy-6-heptylpyran-2-one (rxn51889)
- H+ + Octanoyl-CoA + oxidized [electron-transfer flavoprotein] <=> (2E)-Octenoyl-CoA + Reduced electron-transferring flavoprotein (rxn52568)
- H2O + Octanoyl-CoA => Adenosine 3-5-bisphosphate + 2 H+ + S-octanoyl-4'-phosphopantetheine (rxn52867)
- Octanoyl-CoA + L-cysteinyl-[PqsC protein] <=> CoA + S-octanoyl-L-cysteinyl-[PqsC protein] (rxn52950)
- O2 + 2-Oxoglutarate + Octanoyl-CoA => CO2 + Succinate + 2-hydroxyoctanoyl-CoA (rxn53733)
- Octanoyl-CoA + (2R)-2-O-[alpha-D-glucopyranosyl-(1->6)-alpha-D-glucopyranosyl]-glycerate <=> CoA + (2R)-2-O-[6-O-octanoyl-alpha-D-glucopyranosyl-(1->6)-alpha-D-glucopyranosyl]-glycerate (rxn54173)
- Octanoyl-CoA + L-seryl-[protein] <=> CoA + O-octanoyl-L-seryl-[protein] (rxn54767)
- Octanoyl-CoA + L-threonyl-[protein] <=> CoA + O-octanoyl-L-threonyl-[protein] (rxn54768)
- Glycine + Octanoyl-CoA <=> CoA + H+ + N-octanoylglycine (rxn55638)
- Octanoyl-CoA + hexanol <=> CoA + hexyl octanoate (rxn55884)
- Octanoyl-CoA + 3-Dehydrosphinganine <=> CoA + H+ + N-octanoyl-3-oxosphinganine (rxn56905)
- Acetyl-CoA + 5 H+ + 6 Malonyl-CoA + Octanoyl-CoA => H2O + 8 CoA + 6 CO2 + 4-O-demethylsphaerophorin (rxn58742)
- Ethanol + Octanoyl-CoA <=> CoA + Ethyl caprylate (rxn59503)
- 3 H+ + 3 Malonyl-CoA + Octanoyl-CoA + Polyketide-ACP-Proteins <=> H2O + 4 CoA + 3 CO2 + 3-heptyl-2,4-dihydroxy-6-methylbenzoyl-[pks] (rxn60597)